Organism: Pyrococcus furiosus (strain ATCC 43587 / DSM 3638 / JCM 8422 / Vc1)

Sub-pathway: 2-oxobutanoate from L-threonine
Member: 2-iminobutanoate/2-iminopropanoate deaminase, gene ridA (PF0668), UniProt Q8U308, EC 3.5.99.10
  2-iminobutanoate + H2O = 2-oxobutanoate + NH4(+) [RHEA:39975] PMID:22094463
  2-iminopropanoate + H2O = pyruvate + NH4(+) [RHEA:40671]
  Location: Cytoplasm

Sub-pathway: L-isoleucine from 2-oxobutanoate
Step 2 of 4: Ketol-acid reductoisomerase (NADP(+)), gene ilvC (PF0936), UniProt Q8U2A3, EC 1.1.1.86
  (2R)-2,3-dihydroxy-3-methylbutanoate + NADP(+) = (2S)-2-acetolactate + NADPH + H(+) [RHEA:22068]
  (2R,3R)-2,3-dihydroxy-3-methylpentanoate + NADP(+) = (S)-2-ethyl-2-hydroxy-3-oxobutanoate + NADPH + H(+) [RHEA:13493]
  Cofactors: Mg(2+)
  Evidence for the pathway: by sequence model
Step 3 of 4: Dihydroxy-acid dehydratase, gene ilvD (PF0942), UniProt Q8U297, EC 4.2.1.9
  (2R)-2,3-dihydroxy-3-methylbutanoate => 3-methyl-2-oxobutanoate + H2O [RHEA:24809]
  (2R,3R)-2,3-dihydroxy-3-methylpentanoate => (S)-3-methyl-2-oxopentanoate + H2O [RHEA:27694]
  Cofactors: [2Fe-2S] cluster, Mg(2+)
  Evidence for the pathway: by sequence model

Pathway: L-isoleucine biosynthesis (amino-acid biosynthesis) in Pyrococcus furiosus (strain ATCC 43587 / DSM 3638 / JCM 8422 / Vc1).
